bombykol biosynthesis

3 reactions in ModelSEED biochemistry, ordered through shared intermediates.

1. palmitoyl-CoA Z11-desaturase (rxn42762): O2 + 2 H+ + Palmitoyl-CoA + 2 FERROCYTOCHROME-B5 <=> 2 H2O + 2 FERRICYTOCHROME-B5 + (11Z)-hexadecenoyl-CoA
2. (Z)-11-hexadecenoyl-CoA (E,Z)-10,12 desaturase (rxn40966): O2 + Donor-H2 + (11Z)-hexadecenoyl-CoA <=> 2 H2O + Acceptor + (10E,12Z)-10,12-hexadecadienoyl-CoA. EC 1.14.19.15
3. (10E,12Z)-10,12-hexadecadienoate reductase (rxn48279): 2 NADPH + 3 H+ + (10E,12Z)-10,12-hexadecadienoate <=> H2O + 2 NADP + Bombykol. dG'0 1.7 +/- 0.6 kcal/mol (eQuilibrator)

Classes: Hormone Biosynthesis; Metabolic Clusters